iG2583_1286: Citric Acid Cycle
Organism: Escherichia coli O55:H7 str. CB9615
14 reactions and 21 genes.

- Fumarate + H2O <-> L-Malate in the cytosol. Fumarase (EC 4.2.1.2), encoded by fumA [G2583_2006] or fumC [G2583_2005].
- L-Malate + O2 <-> Hydrogen peroxide + Oxaloacetate in the cytosol. Malate oxidase (EC 1.1.5.4), no gene assigned.
- Acetyl-CoA + H2O + Oxaloacetate -> Citrate + CoA + H+ in the cytosol. Citrate synthase (EC 2.3.3.16, 2.3.3.1, 2.3.3.3), encoded by gltA [G2583_0875].
- Citrate <-> Cis-Aconitate + H2O in the cytosol. Aconitase (half-reaction A, Citrate hydro-lyase) (EC 4.2.1.3), encoded by acnB [G2583_0122] or acnA [G2583_1617].
- Cis-Aconitate + H2O <-> Isocitrate in the cytosol. Aconitase (half-reaction B, Isocitrate hydro-lyase) (EC 4.2.1.3), encoded by acnB [G2583_0122] or acnA [G2583_1617].
- Isocitrate + NADP+ <-> 2-Oxoglutarate + CO2 + NADPH in the cytosol. Isocitrate dehydrogenase (NADP) (EC 1.1.1.42), encoded by icd [G2583_1412].
- 2-Oxoglutarate + CoA + NAD+ -> CO2 + NADH + Succinyl-CoA in the cytosol. 2-Oxogluterate dehydrogenase (EC 1.2.1.52, 2.3.1.61, 1.8.1.4, 1.2.4.2), encoded by lpd [G2583_0120] and sucA [G2583_0881] and sucB [G2583_0882].
- ATP + CoA + Succinate <-> ADP + Phosphate + Succinyl-CoA in the cytosol. Succinyl-CoA synthetase (ADP-forming) (EC 6.2.1.5), encoded by sucC [G2583_0883] and sucD [G2583_0884].
- Citrate -> Acetate + Oxaloacetate in the cytosol. Citrate lyase (EC 4.1.3.6), encoded by (citF [G2583_0779] and citE [G2583_0780] and citD [G2583_0781]) and citX [G2583_0778].
- L-Malate + NAD+ <-> H+ + NADH + Oxaloacetate in the cytosol. Malate dehydrogenase (EC 1.1.1.37, 1.1.1.299), encoded by mdh [G2583_3956].
- L-Malate + Ubiquinone-8 -> Oxaloacetate + Ubiquinol-8 in the cytosol. Malate dehydrogenase (ubiquinone 8 as acceptor), encoded by mqo [G2583_2751].
- L-Malate + Menaquinone 8 -> Menaquinol 8 + Oxaloacetate in the cytosol. Malate dehydrogenase (menaquinone 8 as acceptor), encoded by mqo [G2583_2751].
- Fumarate + Menaquinol 8 -> Menaquinone 8 + Succinate in the cytosol. Fumarate reductase, encoded by frdD [G2583_4980] and frdC [G2583_4981] and frdB [G2583_4982] and frdA [G2583_4983].
- 2-Demethylmenaquinol 8 + Fumarate -> 2-Demethylmenaquinone 8 + Succinate in the cytosol. Fumarate reductase (EC 1.3.99.1), encoded by frdD [G2583_4980] and frdC [G2583_4981] and frdB [G2583_4982] and frdA [G2583_4983].